CAMK2A: pathway-derived functional interactions
Reactome functional interaction network. Organism: Homo sapiens.

CAMK2A acts on [activation, catalysis] STAT1.
CAMK2A acts on [activation, same complex, shared input] MAP3K7.
CAMK2A acts on [activation] ATP2A1, ATP2A2, ATP2A3, MEF2B, MEF2C, MEF2D, SMAD2.
CAMK2A acts on [catalysis, same complex, shared input] DLG1, DLG4.
CAMK2A acts on [catalysis] AKAP5, CACNG2, CACNG3, CACNG4, CACNG8, EPB41L1, HRAS, HSF1, IFNGR2, MDM2, MYO6, NRAS.
CAMK2A acts on and is acted on by [activation, catalysis] GRIA1, GRIA2, GRIA3, GRIA4, IFNG, IFNGR1, JAK1, JAK2.
CAMK2A acts on and is inhibited (-) by [activation, inhibition] SLN.
CAMK2A acts on and is inhibited (-) by [catalysis, inhibition] KRAS.
CAMK2A inhibits (-) [inhibition] SCN1B, SCN5A.
CAMK2A inhibits (-) and is acted on by [activation, inhibition] FGF11, FGF12, FGF13, FGF14, RANGRF.
CAMK2A is acted on by [activation] PLCG1.
CAMK2A is acted on by [catalysis] PPM1F, SRC.
CAMK2A is functionally linked, without direction, to [same complex, same reaction, shared input] CALM3.
CAMK2A is functionally linked, without direction, to [same complex, shared input] ACTN2, CAMK2B, CAMK2D, CAMK2G, DLG2, DLG3, GRIN1, GRIN2A, GRIN2B, LRRC7, NEFL, RASGRF1, RASGRF2.
CAMK2A is functionally linked, without direction, to [same reaction] SRI, TGFBR1, TGFBR2.
CAMK2A is inhibited by (-) [inhibition] ERBB4, NRG1, PLN.